Organism: Saccharomyces cerevisiae S288C
Source: CYC2008 curated catalogue

Subunits:
CCS1
SOD1

Method: Co-crystal Structure
References: PMID 11524675

Complex: Sod1p/Ccs1p complex